EC 3.1.8.1: aryldialkylphosphatase (BRENDA) (part 7 of 28)
Reaction: An aryl dialkyl phosphate + H2O = dialkyl phosphate + an aryl alcohol

Substrates and products (continued):
- paraoxon + H2O -> diethylphosphate + 4-nitrophenol; Homo sapiens, Rattus norvegicus, Oryctolagus cuniculus, Mus musculus, Sus scrofa, Bos taurus, Felis catus, Hydrochoerus hydrochaeris, Meles taxus, Flavobacterium sp., Escherichia coli, Brevundimonas diminuta [Gonzalo 1998, Gil 1993a, Hernandez 1993, Tanaka-Kawai 1993, Furlong 1991, Mackness 1987, Dave 1993, Mackness 1991, Lai 1994, Hassett 1991, Gil 1994, Gil 1993b, Dumas 1990, Rodrigo 1999, La Du 2001, Gaidukov 2005, Sinan 2006a, Aharoni 2004, Cho 2006, Juretic 2006, Saruhan 2007, Muacevic-Katanec 2007, Santanam 2007, Nguyen 2006, Sinan 2006b]
- paraoxon + H2O -> diethylphosphate + 4-nitrophenol; further papers [Sirivarasai 2007, Can Demirdoegen 2008, Schulpis 2007a, Isik 2007, Schulpis 2007b, Kanamori-Kataoka 2009, Abd-Allah 2008, Efrat 2009, Blum 2008, Alici 2008, Schulpis 2008, Yildiz 2008, Barim 2009, Garces 2008, Kotani 2008, van den Berg 2008, Camuzcuoglu 2009a, Pasca 2010, Chungjatupornchai 2008, Wills 2008, Stevens 2008, Reeves 2008, Hu 2009, Richter 2009, Harisa 2011]
- paraoxon + H2O -> diethylphosphate + 4-nitrophenol (0.2% of the activity with phenyl acetate); Oryctolagus cuniculus [Kuo 1995]
- paraoxon + H2O -> diethylphosphate + 4-nitrophenol (A-type paraoxonase shows 0.06% of the activity with phenyl acetate, B-type paraoxonase shows 2.5% of the activity with phenyl acetate); Homo sapiens [Kuo 1995]
- paraoxon + H2O -> diethylphosphate + 4-nitrophenol (PON1 activity determined towards the synthetic compounds paraoxon and phenyl acetate reflects no association with markers of oxidative stress); Homo sapiens [Sumegova 2006]
- paraoxon + H2O -> diethylphosphate + 4-nitrophenol (higher activity towards paraoxon than towards phenyl acetate); Homo sapiens [Aksoy 2009]
- paraoxon + H2O -> diethylphosphate + 4-nitrophenol (highest activity); Homo sapiens [Rock 2008]
- paraoxon + H2O -> diethylphosphate + 4-nitrophenol (i.e. diethyl-4-nitrophenyl phosphate); Brevundimonas diminuta, Brevundimonas diminuta VKM B-1297 [Efremenko 2006, Votchitseva 2006a, Votchitseva 2006b]
- paraoxon + H2O -> diethylphosphate + 4-nitrophenol (i.e. diethyl-4-nitrophenylphosphate); Homo sapiens [Aslan 2008]
- paraoxon + H2O -> diethylphosphate + 4-nitrophenol (paraoxon is the best substrate for the purified arylesterase); Saccharolobus solfataricus [Park 2008]
- paraoxon + H2O -> diethylphosphate + 4-nitrophenol (paraoxonase activity of PON1 is polymorphism dependent); Homo sapiens [Kasprzak 2009]
- paraoxon + H2O -> diethylphosphate + 4-nitrophenol (paraoxonase and arylesterase activities are significantly lower in a Helicobacter pylori positive group than in a Helicobacter pylori negative group, overview); Homo sapiens [Aslan 2008]
- paraoxon + H2O -> diethylphosphate + 4-nitrophenol (the enzyme exists in two genetically determined allozymic forms, and these A and B allozymes possess both paraoxonase and arylesterase activities. B-type esterase has relatively higher paraoxonase activity and is stimulated to a greater degree by 1 M NaCl than the A allozyme); Homo sapiens [La Du 1993]
- paraoxon + H2O -> diethylphosphate + 4-nitrophenol (the homozygote RR phenotype of Q192R shows highest activity towards paraoxon); Homo sapiens [Kotur-Stevuljevic 2008]
- paraoxon + H2O => 4-nitrophenol + diethyl phosphate; Homo sapiens [Costa 2005a]
- paraoxon ethylene + H2O -> 4-nitrophenol + diethyl phosphate; Homo sapiens [Bizon 2018]
- parathion + H2O -> 4-nitrophenol + diethyl thiophosphate; Escherichia coli K-12, Brevundimonas diminuta, Pseudomonas putida, Pseudomonas putida JS444, Purpureocillium lilacinum, Purpureocillium lilacinum BP303, Escherichia coli K-12 XL1-Blue, Sulfolobus acidocaldarius, Vulcanisaeta moutnovskia [Cho 2004, Aubert 2004, Lei 2005, Liu 2004, Briseno-Roa 2006, Cho 2006, Bzdrenga 2014, Kallnik 2014]
- parathion + H2O -> 4-nitrophenol + diethyl thiophosphate (engneered mutant strain, parathion metabolism, overview); Pseudomonas putida, Pseudomonas putida KT 2442 [Walker 2002]
- parathion + H2O -> ?; Flavobacterium sp., Brevundimonas diminuta, Flavobacterium sp. ATCC 27 551 [Efremenko 2001, Lu 2010]
- parathion + H2O -> diethylthiophosphate + 4-nitrophenol; Escherichia coli [Cho 2006]
- parathion + H2O -> diethylthiophosphate + 4-nitrophenol (i.e. diethyl-4-nitrophenyl thiophosphate); Brevundimonas diminuta, Brevundimonas diminuta VKM B-1297 [Votchitseva 2006a]
- pentafluorophenyl diethyl phosphate + H2O -> ?; Homo sapiens [Khersonsky 2005]
- pentafluorophenyl diethyl phosphate + H2O -> pentafluorophenol + diethyl phosphate; Homo sapiens [Khersonsky 2005]
- phenyl acetate + H2O -> phenol + acetate; Homo sapiens [Brushia 2001, Bergmeier 2004, Aharoni 2004, Tripathy 2017]
- phenyl acetate + H2O -> phenol + acetate (arylesterase activity); Homo sapiens [Abulimite 2015]
- phosalone + H2O -> ?; Flavobacterium sp. [Schofield 2010]
- phosmet + H2O -> N-hydroxymethyl-phthalimide + O,O-dimethyl dithiophosphate; Purpureocillium lilacinum [Liu 2004]
- phosphatidylcholine isoprostane + H2O -> ?; Homo sapiens [Ahmed 2002]
- pirimiphos-methyloxon + H2O -> ?; Mus musculus, Rattus norvegicus [Mackness 1987]
- propyl 4-nitrophenyl methylphosphonate + H2O -> propyl hydrogen methylphosphonate + 4-nitrophenol; Escherichia coli [Huang 2006]
- RP-O-ethyl methylphosphonyl-3-cyano-7-hydroxy-4-methylcoumarin + H2O -> ?; synthetic construct [Ashani 2010]
- RP-O-n-propyl methylphosphonyl-3-cyano-7-hydroxy-4-methylcoumarin + H2O -> ?; synthetic construct [Ashani 2010]
- russian VX + H2O -> methyl-phosphonothioic acid S-(2-diethylamino-ethyl) ester + 2-methylpropanol; Homo sapiens, Brevundimonas diminuta [Briseno-Roa 2006]
- S-(2-[di(propan-2-yl)amino]ethyl)O-ethyl methylphosphonothioate -> O-ethyl hydrogen methylphosphonothioate + 2-[di(propan-2-yl)amino]ethanol (i.e. nerve agent VX); Flavobacterium sp. [Jeong 2014]
- sarin + H2O -> ?; Flavobacterium sp., Rattus norvegicus, Brevundimonas diminuta, Homo sapiens, Oryctolagus cuniculus, Flavobacterium sp. ATCC 27551 [Dave 1993, Little 1989, Dumas 1990, Efremenko 2001, La Du 2001, Blum 2008, Valiyaveettil 2011a, Tsai 2010, Schofield 2010]
- sarin + H2O -> ? (efficient hydrolysis of sarin (11 nM) is observed with about 0.08-0.25 units of paraoxonase 1); Homo sapiens, Oryctolagus cuniculus [Valiyaveettil 2010]
- sarin + H2O -> methyl-phosphonic acid monofluoride + isopropyl alcohol; Homo sapiens, Brevundimonas diminuta [Briseno-Roa 2006]
- sarin + H2O -> methyl-phosphonic acid monofluoride + isopropyl alcohol (PON1 hydrolyzes sarin more effectively than paraoxon, sarin is o-isopropyl methylphosphonofluoridate); Homo sapiens [Kanamori-Kataoka 2009]
- sarin + H2O -> methylphosphonofluoride acid + ? (a highly toxic organophosphorus nerve agent); Loligo vulgaris [Blum 2006]
- sarin + H2O -> methylphosphonofluoride acid + ? (a highly toxic organophosphorus nerve agent, stereospecific hydrolysis); Homo sapiens [Yeung 2007]
- soman + H2O -> ?; Rattus norvegicus, Homo sapiens, Oryctolagus cuniculus, Flavobacterium sp., Flavobacterium sp. ATCC 27551 [Little 1989, Efremenko 2001, La Du 2001, Blum 2008, Valiyaveettil 2011a, Tsai 2010, Schofield 2010]
- soman + H2O -> ? (efficient hydrolysis of soman (3 nM) is observed with about 0.08-0.25 units of paraoxonase 1); Homo sapiens, Oryctolagus cuniculus [Valiyaveettil 2010]
- soman + H2O -> methyl-phosphonic acid monofluoride + 1,2,2-trimethylpropanol; Homo sapiens, Brevundimonas diminuta [Briseno-Roa 2006]
- soman + H2O -> methylphosphonofluoride acid + 3,3-dimethylbutan-2-ol (PON1 hydrolyzes soman more effectively than paraoxon, soman is o-pinacolyl methylphosphonofluoridate); Homo sapiens [Kanamori-Kataoka 2009]
- soman + H2O -> methylphosphonofluoride acid + 3,3-dimethylbutan-2-ol (i.e. pinacolyl methylphosphonofluoridate, a highly toxic organophosphorus nerve agent); Loligo vulgaris [Blum 2006]
- soman + H2O -> methylphosphonofluoride acid + 3,3-dimethylbutan-2-ol (i.e. pinacolyl methylphosphonofluoridate, a highly toxic organophosphorus nerve agent, stereospecific hydrolysis); Homo sapiens [Yeung 2007]
- SP-CMP + H2O -> ? (SP-CMP is the toxic SP enantiomer of a GF surrogate in which the fluoride leaving group is replaced by a coumarin derivative); Homo sapiens [Ashani 2016]
- SP-O-ethyl methylphosphonyl-3-cyano-7-hydroxy-4-methylcoumarin + H2O -> ?; synthetic construct [Ashani 2010]
- SP-O-n-propyl methylphosphonyl-3-cyano-7-hydroxy-4-methylcoumarin + H2O -> ?; synthetic construct [Ashani 2010]
- tabun + H2O -> ?; Rattus norvegicus, Homo sapiens, Flavobacterium sp., Flavobacterium sp. ATCC 27551 [Little 1989, Blum 2008, Tsai 2010, Schofield 2010]
- tabun + H2O -> ? (a highly toxic organophosphorus nerve agent); Loligo vulgaris [Blum 2006]
- tabun + H2O -> ? (efficient hydrolysis of tabun (100 nM) is observed with about 0.025-0.04 units of paraoxonase 1. Tabun hydrolysis with paraoxonase 1 is about 30-60times and about 200-260times more efficient than that with sarin and soman, respectively); Homo sapiens, Oryctolagus cuniculus [Valiyaveettil 2010]
- tabun + H2O -> cyanophosphonic acid dimethylamide + ethanol; Homo sapiens, Brevundimonas diminuta [Briseno-Roa 2006]
- the mammalian serum paraoxonase 1 (PON1) is a calcium-dependent serum esterase which catalyzes the hydrolysis of a broad range of organic esters and organophosphorous (OP) compounds. PON1 is a lactonase with native substrates gamma- and delta-lactones which have long alkyl side chains, and PON1 possesses promiscuous OP hydrolase activity, particularly on paraoxon, which is attributed to its considerable plasticity of catalytic structure; products: (not stated); Oryctolagus cuniculus [Zhang 2018b]
- trimethyl phosphate + H2O -> ?; Agrobacterium tumefaciens [Jackson 2005]
- VR + H2O -> ?; Homo sapiens [Tsai 2010]
- VR + H2O -> ? (i.e. diethylamino-ethyl-O-isobutyl methylphosphonothioate); Homo sapiens, Brevundimonas diminuta [Trovaslet-Leroy 2011]
- VX + H2O -> ?; Homo sapiens [Tsai 2010]
- VX + H2O -> ? (i.e. O-ethyl S-[2-diisopropylaminoethyl]methylphosphonothiolate); Flavobacterium sp. [Schofield 2010]
- VX + H2O -> ? (i.e. diisopropylamino-ethyl-O-ethyl methylphosphonothioate); Homo sapiens, Brevundimonas diminuta [Trovaslet-Leroy 2011]
- VX + H2O -> S-[2-(diisopropylamino)ethyl]-methylphosphonothioic acid + ethanol; Homo sapiens, Brevundimonas diminuta [Briseno-Roa 2006]

References:
[Gonzalo 1998] Gonzalo, M.C.; Gil, F.; Hernandez, A.F.; Rodrigo, L.; Villanueva, E.; Pla, A. Human liver paraoxonase (PON1): subcellular distribution and characterization (1998), J. Biochem. Mol. Toxicol., 12, 61-69.
[Gil 1993a] Gil, F.; Pla, A.; Gonzalvo, M.C.; Hernandez, A.F.; Villanueva, E. Rat liver paraoxonase: subcellular distribution and characterization (1993), Chem. Biol. Interact., 87, 149-154.
[Hernandez 1993] Hernandez, A.F.; Pla, A.; Valenzuela, A.; Gil, F.; Villanueva, E. Characterization of paraoxonase activity in pericardial fluid: usefulness as a marker of coronary disease (1993), Chem. Biol. Interact., 87, 173-177.
[Tanaka-Kawai 1993] Tanaka-Kawai, H.; Yomoda, S. Molecular weight and substrate characteristics of human serum arylesterase following purification by immuno-affinity chromatography (1993), Clin. Chim. Acta, 215, 127-138.
[Furlong 1991] Furlong, C.E.; Richter, R.J.; Chapline, C.; Crabb, J.W. Purification of rabbit and human serum paraoxonase (1991), Biochemistry, 30, 10133-10140.
[Mackness 1987] Mackness, M.I.; Thompson, H.M.; Hardy, A.R.; Walker, C.H. Distinction between A-esterases and arylesterases. Implications for esterase classification (1987), Biochem. J., 245, 293-296.
[Dave 1993] Dave, K.I.; Miller, C.E.; Wild, J.R. Characterization of organophosphorus hydrolases and the genetic manipulation of the phosphotriesterase from Pseudomonas diminuta (1993), Chem. Biol. Interact., 87, 55-68.
[Mackness 1991] Mackness, M.I.; Arrol, S.; Durrington, P.N. Substrate specificity of human serum paraoxonase (1991), Biochem. Soc. Trans., 19, 304S.
[Lai 1994] Lai, K.; Dave, K.I.; Wild, J.R. Bimetallic binding motifs in organophosphorus hydrolase are important for catalysis and structural organization (1994), J. Biol. Chem., 269, 16579-16584.
[Hassett 1991] Hassett, C.; Richter, R.J.; Humbert, R.; Chapline, C.; Crabb, J.W.; Omiecinski, C.J.; Furlong, C.E. Characterization of cDNA clones encoding rabbit and human serum paraoxonase: the mature protein retains its signal sequence (1991), Biochemistry, 30, 10141-10149.
[Gil 1994] Gil, F.; Gonzalvo, M.C.; Hernandez, A.F.; Villanueva, E.; Antonio, P. Differences in the kinetic properties, effect of calcium and sensitivity to inhibitors of paraoxon hydrolase activity in rat plasma and microsomal fraction from rat liver (1994), Biochem. Pharmacol., 48, 1559-1568.
[La Du 1993] La Du, B.N.; Adkins, S.; Kuo, C.L.; Lipsig, D. Studies on human serum paraoxonase/arylesterase (1993), Chem. Biol. Interact., 87, 25-34.
[Gil 1993b] Gil, F.; Pla, A.; Gonzalco, M.C.; Hernandez, A.F.; Villanueva, E. Partial purification of paraoxonase from rat liver (1993), Chem. Biol. Interact., 87, 69-75.
[Little 1989] Little, J.S.; Broomfield, C.A.; Fox-Talbot, M.K.; Boucher, L.J.; MacIver, B.; Lenz, D.E. Partial characterization of an enzyme that hydrolyzes sarin, soman, tabun, and diisopropyl phosphorofluoridate (DFP) (1989), Biochem. Pharmacol., 38, 23-29.
[Dumas 1990] Dumas, D.P.; Durst, H.D.; Landis, W.G.; Raushel, F.M.; Wild, J.R. Inactivation of organophosphorus nerve agents by the phosphotriesterase from Pseudomonas diminuta (1990), Arch. Biochem. Biophys., 277, 155-159.
[Efremenko 2001] Efremenko, E.N.; Sergeeva, V.S. Organophosphate hydrolase - an enzyme catalyzing degradation of phosphorus-containing toxins and pesticides (2001), Russ. Chem. Bull. (Translation of Izvestiya Akademii Nauk, Seriya Khimicheskaya), 50, 1826-1832.
[Rodrigo 1999] Rodrigo, L.; Gil, F.; Hernandez, A.F.; Pla, A. Identification of two rat liver proteins with paraoxonase activity: biochemical evidence for the identity of paraoxonase and arylesterase (1999), Chem. Biol. Interact., 119-120, 263-275.
[Kuo 1995] Kuo, C.L.; La Du, B.N. Comparison of purified human and rabbit serum paraoxonases (1995), Drug Metab. Dispos., 23, 935-944.
[La Du 2001] La Du, B.N.; Billecke, S.; Hsu, C.; Haley, R.W.; Broomfield, C.A. Serum paraoxonase (PON1) isozymes: the quantitative analysis of isozymes affecting individual sensitivity to environmental chemicals (2001), Drug Metab. Dispos., 29, 566-569.
[Ahmed 2002] Ahmed, Z.; Ravandi, A.; Maguire, G.F.; Emili, A.; Draganov, D.; La Du, B.N.; Kuksis, A.; Connelly, P.W. Multiple substrates for paraoxonase-1 during oxidation of phosphatidylcholine by peroxynitrite (2002), Biochem. Biophys. Res. Commun., 290, 391-396.
[Brushia 2001] Brushia, R.J.; Forte, T.M.; Oda, M.N.; La Du, B.N.; Bielicki, J.K. Baculovirus-mediated expression and purification of human serum paraoxonase 1A (2001), J. Lipid Res., 42, 951-958.
[Cho 2004] Cho, C.M.; Mulchandani, A.; Chen, W. Altering the substrate specificity of organophosphorus hydrolase for enhanced hydrolysis of chlorpyrifos (2004), Appl. Environ. Microbiol., 70, 4681-4685.
[Aubert 2004] Aubert, S.D.; Li, Y.; Raushel, F.M. Mechanism for the hydrolysis of organophosphates by the bacterial phosphotriesterase (2004), Biochemistry, 43, 5707-5715.
[Gaidukov 2005] Gaidukov, L.; Tawfik, D.S. High affinity, stability, and lactonase activity of serum paraoxonase PON1 anchored on HDL with ApoA-I (2005), Biochemistry, 44, 11843-11854.
[Khersonsky 2005] Khersonsky, O.; Tawfik, D.S. Structure-reactivity studies of serum paraoxonase PON1 suggest that its native activity is lactonase (2005), Biochemistry, 44, 6371-6382.
[Sinan 2006a] Sinan, S.; Kockar, F.; Gencer, N.; Yildirim, H.; Arslan, O. Amphenicol and macrolide derived antibiotics inhibit paraoxonase enzyme activity in human serum and human hepatoma cells (HepG2) in vitro (2006), Biochemistry (Moscow), 71, 46-50.
[Lei 2005] Lei, Y.; Mulchandani, A.; Chen, W. Improved degradation of organophosphorus nerve agents and p-nitrophenol by Pseudomonas putida JS444 with surface-expressed organophosphorus hydrolase (2005), Biotechnol. Prog., 21, 678-681.
[Bergmeier 2004] Bergmeier, C.; Siekmeier, R.; Gross, W. Distribution spectrum of paraoxonase activity in HDL fractions (2004), Clin. Chem., 50, 2309-2315.
[Costa 2005a] Costa, L.G.; Cole, T.B.; Vitalone, A.; Furlong, C.E. Measurement of paraoxonase (PON1) status as a potential biomarker of susceptibility to organophosphate toxicity (2005), Clin. Chim. Acta, 352, 37-47.
[Liu 2004] Liu, Y.H.; Liu, Y.; Chen, Z.S.; Lian, J.; Huang, X.; Chung, Y.C. Purification and characterization of a novel organophosphorus pesticide hydrolase from Penicillium lilacinum BP303 (2004), Enzyme Microb. Technol., 34, 297-303.
[Briseno-Roa 2006] Briseno-Roa, L.; Hill, J.; Notman, S.; Sellers, D.; Smith, A.P.; Timperley, C.M.; Wetherell, J.; Williams, N.H.; Williams, G.R.; Fersht, A.R.; Griffiths, A.D. Analogues with fluorescent leaving groups for screening and selection of enzymes that efficiently hydrolyze organophosphorus nerve agents (2006), J. Med. Chem., 49, 246-255.
[Jackson 2005] Jackson, C.J.; Liu, J.W.; Coote, M.L.; Ollis, D.L. The effects of substrate orientation on the mechanism of a phosphotriesterase (2005), Org. Biomol. Chem., 3, 4343-4350.
[Aharoni 2004] Aharoni, A.; Gaidukov, L.; Yagur, S.; Toker, L.; Silman, I.; Tawfik, D.S. Directed evolution of mammalian paraoxonases PON1 and PON3 for bacterial expression and catalytic specialization (2004), Proc. Natl. Acad. Sci. USA, 101, 482-487.
[Cho 2006] Cho, C.M.H.; Mulchandani, A.; Chen, W. Functional analysis of organophosphorus hydrolase variants with high degradation activity towards organophosphate pesticides (2006), Protein Eng. Des. Sel., 19, 99-105.
[Sumegova 2006] Sumegova, K.; Blazicek, P.; Waczulikova, I.; Zitnanova, I.; Durackova, Z. Activity of paraoxonase 1 (PON1) and its relationship to markers of lipoprotein oxidation in healthy Slovaks (2006), Acta Biochim. Pol., 53, 783-787.
[Juretic 2006] Juretic, D.; Motejlkova, A.; Kunovi?, B.; Reki?, B.; Flegar-Mestri?, Z.; Vuji?, L.; Mesi?, R.; Lukac-Bajalo, J.; Simeon-Rudolf, V. Paraoxonase/arylesterase in serum of patients with type II diabetes mellitus (2006), Acta Pharm., 56, 59-68.
[Saruhan 2007] Saruhan, E.; Olgun, A.; Oztuerk, K.; Akman, S.; Erbil, M.K. Age-related paraoxonase activity changes in Turkish population (2007), Ann. N. Y. Acad. Sci., 1100, 218-222.
[Efremenko 2006] Efremenko, E.; Votchitseva, Y.; Plieva, F.; Galaev, I.; Mattiasson, B. Purification of His6-organophosphate hydrolase using monolithic supermacroporous polyacrylamide cryogels developed for immobilized metal affinity chromatography (2006), Appl. Microbiol. Biotechnol., 70, 558-563.
[Muacevic-Katanec 2007] Muacevic-Katanec, D.; Bradamante, V.; Poljicanin, T.; Reiner, Z.; Babic, Z.; Simeon-Rudolf, V.; Katanec, D. Clinical study on the effect of simvastatin on paraoxonase activity (2007), Arzneimittelforschung, 57, 647-653.
[Santanam 2007] Santanam, N.; Parthasarathy, S. Aspirin is a substrate for paraoxonase-like activity: implications in atherosclerosis (2007), Atherosclerosis, 191, 272-275.
[Aslan 2008] Aslan, M.; Nazligul, Y.; Horoz, M.; Bolukbas, C.; Bolukbas, F.F.; Gur, M.; Celik, H.; Erel, O. Serum paraoxonase-1 activity in Helicobacter pylori infected subjects (2008), Atherosclerosis, 196, 270-274.
[Votchitseva 2006a] Votchitseva, Y.A.; Efremenko, E.N.; Aliev, T.K.; Varfolomeyev, S.D. Properties of hexahistidine-tagged organophosphate hydrolase (2006), Biochemistry (Moscow), 71, 167-172.
[Nguyen 2006] Nguyen, S.D.; Sok, D.E. Preferable stimulation of PON1 arylesterase activity by phosphatidylcholines with unsaturated acyl chains or oxidized acyl chains at sn-2 position (2006), Biochim. Biophys. Acta, 1758, 499-508.
[Sinan 2006b] Sinan, S.; Kockar, F.; Arslan, O. Novel purification strategy for human PON1 and inhibition of the activity by cephalosporin and aminoglikozide derived antibiotics (2006), Biochimie, 88, 565-574.
[Walker 2002] Walker, A.W.; Keasling, J.D. Metabolic engineering of Pseudomonas putida for the utilization of parathion as a carbon and energy source. (2002), Biotechnol. Bioeng., 78, 715-721.
[Sirivarasai 2007] Sirivarasai, J.; Kaojarern, S.; Yoovathaworn, K.; Sura, T. Paraoxonase (PON1) polymorphism and activity as the determinants of sensitivity to organophosphates in human subjects (2007), Chem. Biol. Interact., 168, 184-192.
[Can Demirdoegen 2008] Can Demirdoegen, B.; Tuerkanoglu, A.; Bek, S.; Sanisoglu, Y.; Demirkaya, S.; Vural, O.; Arinc, E.; Adali, O. Paraoxonase/arylesterase ratio, PON1 192Q/R polymorphism and PON1 status are associated with increased risk of ischemic stroke (2008), Clin. Biochem., 41, 1-9.
[Schulpis 2007a] Schulpis, K.H.; Karikas, G.A.; Bartzeliotou, A.; Papakonstantinou, E.D.; Kalogerakou, M.; Tsakiris, S. The effect of diet on paraoxonase 1/arylesterase activities in patients with disorders of galactose metabolism (2007), Clin. Endocrinol. (Oxf.), 67, 687-692.
[Isik 2007] Isik, A.; Koca, S.S.; Ustundag, B.; Celik, H.; Yildirim, A. Paraoxonase and arylesterase levels in rheumatoid arthritis (2007), Clin. Rheumatol., 26, 342-348.
[Schulpis 2007b] Schulpis, K.H.; Bartzeliotou, A.; Tsakiris, S.; Gounaris, A.; Papassotiriou, I. Serum paraoxonase/arylesterase activities in phenylketonuric patients on diet (2007), Eur. J. Clin. Nutr., 61, 803-808.
[Yeung 2007] Yeung, D.T.; Smith, J.R.; Sweeney, R.E.; Lenz, D.E.; Cerasoli, D.M. Direct detection of stereospecific soman hydrolysis by wild-type human serum paraoxonase (2007), FEBS J., 274, 1183-1191.
[Blum 2006] Blum, M.M.; Loehr, F.; Richardt, A.; Rueterjans, H.; Chen, J.C. Binding of a designed substrate analogue to diisopropyl fluorophosphatase: implications for the phosphotriesterase mechanism (2006), J. Am. Chem. Soc., 128, 12750-12757.
[Votchitseva 2006b] Votchitseva, Y.A.; Efremenko, E.N.; Varfolomeyev, S.D. Insertion of an unnatural amino acid into the protein structure: preparation and properties of 3-fluorotyrosine-containing organophosphate hydrolase (2006), Russ. Chem. Bull., 55, 369-374.
[Huang 2006] Huang, L.F.; Su, B.; Jao, S.C.; Liu, K.T.; Li, W.S. Aminopeptidase P mediated detoxification of organophosphonate analogues of sarin: mechanistic and stereochemical study at the phosphorus atom of the substrate (2006), Chembiochem, 7, 506-514.
[Kanamori-Kataoka 2009] Kanamori-Kataoka, M.; Seto, Y. Paraoxonase activity against nerve gases measured by capillary electrophoresis and characterization of human serum paraoxonase (PON1) polymorphism in the coding region (Q192R) (2009), Anal. Biochem., 385, 94-100.
[Abd-Allah 2008] Abd-Allah, G.M.; Mariee, A.D. Nitrite-mediated inactivation of human plasma paraoxonase-1: possible beneficial effect of aromatic amino acids (2008), Appl. Biochem. Biotechnol., 150, 281-288.
[Efrat 2009] Efrat, M.; Rosenblat, M.; Mahmood, S.; Vaya, J.; Aviram, M. Di-oleoyl phosphatidylcholine (PC-18:1) stimulates paraoxonase 1 (PON1) enzymatic and biological activities: in vitro and in vivo studies (2009), Atherosclerosis, 202, 461-469.
[Blum 2008] Blum, M.M.; Timperley, C.M.; Williams, G.R.; Thiermann, H.; Worek, F. Inhibitory potency against human acetylcholinesterase and enzymatic hydrolysis of fluorogenic nerve agent mimics by human paraoxonase 1 and squid diisopropyl fluorophosphatase (2008), Biochemistry, 47, 5216-5224.
[Kotur-Stevuljevic 2008] Kotur-Stevuljevic, J.; Spasic, S.; Jelic-Ivanovic, Z.; Spasojevic-Kalimanovska, V.; Stefanovic, A.; Vujovic, A.; Memon, L.; Kalimanovska-Ostric, D. PON1 status is influenced by oxidative stress and inflammation in coronary heart disease patients (2008), Clin. Biochem., 41, 1067-1073.
[Alici 2008] Alici, H.A.; Ekinci, D.; Beydemir, S. Intravenous anesthetics inhibit human paraoxonase-1 (PON1) activity in vitro and in vivo (2008), Clin. Biochem., 41, 1384-1390.
[Schulpis 2008] Schulpis, K.H.; Barzeliotou, A.; Papadakis, M.; Rodolakis, A.; Antsaklis, A.; Papassotiriou, I.; Vlachos, G.D. Maternal chronic hepatitis B virus is implicated with low neonatal paraoxonase/arylesterase activities (2008), Clin. Biochem., 41, 282-287.
[Yildiz 2008] Yildiz, A.; Gur, M.; Demirbag, R.; Yilmaz, R.; Akyol, S.; Aslan, M.; Erel, O. Paraoxonase and arylesterase activities in untreated dipper and non-dipper hypertensive patients (2008), Clin. Biochem., 41, 779-784.
[Barim 2009] Barim, A.O.; Aydin, S.; Colak, R.; Dag, E.; Deniz, O.; Sahin, I. Ghrelin, paraoxonase and arylesterase levels in depressive patients before and after citalopram treatment (2009), Clin. Biochem., 42, 1076-1081.
[Kasprzak 2009] Kasprzak, M.; Iskra, M.; Majewski, W.; Wielkoszynski, T. Arylesterase and paraoxonase activity of paraoxonase (PON1) affected by ischemia in the plasma of patients with arterial occlusion of the lower limbs (2009), Clin. Biochem., 42, 50-56.
[Garces 2008] Garces, C.; Lopez-Simon, L.; Rubio, R.; Benavente, M.; Cano, B.; Ortega, H.; de Oya, M. High-density lipoprotein cholesterol and paraoxonase 1 (PON1) genetics and serum PON1 activity in prepubertal children in Spain (2008), Clin. Chem. Lab. Med., 46, 809-813.
[Kotani 2008] Kotani, K.; Kimura, S.; Tsuzaki, K.; Sakane, N.; Komada, I.; Schulze, J.; Gugliucci, A. Reduced paraoxonase 1/arylesterase activity and its post-therapeutic increase in obstructive sleep apnea syndrome: A preliminary study (2008), Clin. Chim. Acta, 395, 184-185.
[van den Berg 2008] van den Berg, S.W.; Jansen, E.H.; Kruijshoop, M.; Beekhof, P.K.; Blaak, E.; van der Kallen, C.J.; van Greevenbroek, M.M.; Feskens, E.J. Paraoxonase 1 phenotype distribution and activity differs in subjects with newly diagnosed Type 2 diabetes (the CODAM Study) (2008), Diabet. Med., 25, 186-193.
[Camuzcuoglu 2009a] Camuzcuoglu, H.; Arioz, D.T.; Toy, H.; Kurt, S.; Celik, H.; Erel, O. Serum paraoxonase and arylesterase activities in patients with epithelial ovarian cancer (2009), Gynecol. Oncol., 112, 481-485.
[Rock 2008] Rock, W.; Rosenblat, M.; Miller-Lotan, R.; Levy, A.P.; Elias, M.; Aviram, M. Consumption of wonderful variety pomegranate juice and extract by diabetic patients increases paraoxonase 1 association with high-density lipoprotein and stimulates its catalytic activities (2008), J. Agric. Food Chem., 56, 8704-8713.
[Park 2008] Park, Y.J.; Yoon, S.J.; Lee, H.B. A novel thermostable arylesterase from the archaeon Sulfolobus solfataricus P1: purification, characterization, and expression (2008), J. Bacteriol., 190, 8086-8095.
[Pasca 2010] Pasca, S.P.; Dronca, E.; Nemes, B.; Kaucsar, T.; Endreffy, E.; Iftene, F.; Benga, I.; Cornean, R.; Dronca, M. Paraoxonase 1 activities and polymorphisms in autism spectrum disorders (2010), J. Cell. Mol. Med., 14, 600-607.
[Aksoy 2009] Aksoy, H.; Aksoy, A.N.; Ozkan, A.; Polat, H. Serum lipid profile, oxidative status, and paraoxonase 1 activity in hyperemesis gravidarum (2009), J. Clin. Lab. Anal., 23, 105-109.
[Chungjatupornchai 2008] Chungjatupornchai, W.; Fa-Aroonsawat, S. Biodegradation of organophosphate pesticide using recombinant Cyanobacteria with surface- and intracellular-expressed organophosphorus hydrolase (2008), J. Microbiol. Biotechnol., 18, 946-951.
[Wills 2008] Wills, A.M.; Landers, J.E.; Zhang, H.; Richter, R.J.; Caraganis, A.J.; Cudkowicz, M.E.; Furlong, C.E.; Brown, R.H. Paraoxonase 1 (PON1) organophosphate hydrolysis is not reduced in ALS (2008), Neurology, 70, 929-934.
[Stevens 2008] Stevens, R.C.; Suzuki, S.M.; Cole, T.B.; Park, S.S.; Richter, R.J.; Furlong, C.E. Engineered recombinant human paraoxonase 1 (rHuPON1) purified from Escherichia coli protects against organophosphate poisoning (2008), Proc. Natl. Acad. Sci. USA, 105, 12780-12784.
[Reeves 2008] Reeves, T.E.; Wales, M.E.; Grimsley, J.K.; Li, P.; Cerasoli, D.M.; Wild, J.R. Balancing the stability and the catalytic specificities of OP hydrolases with enhanced V-agent activities (2008), Protein Eng. Des. Sel., 21, 405-412.
[Hu 2009] Hu, X.; Jiang, X.; Lenz, D.E.; Cerasoli, D.M.; Wallqvist, A. In silico analyses of substrate interactions with human serum paraoxonase 1 (2009), Proteins, 75, 486-498.
[Richter 2009] Richter, R.J.; Jarvik, G.P.; Furlong, C.E. Paraoxonase 1 (PON1) status and substrate hydrolysis (2009), Toxicol. Appl. Pharmacol., 235, 1-9.
[Ashani 2010] Ashani, Y.; Gupta, R.D.; Goldsmith, M.; Silman, I.; Sussman, J.L.; Tawfik, D.S.; Leader, H. Stereo-specific synthesis of analogs of nerve agents and their utilization for selection and characterization of paraoxonase (PON1) catalytic scavengers (2010), Chem. Biol. Interact., 187, 362-369.
[Harisa 2011] Harisa, G. L-arginine ameliorates arylesterase/paraoxonase activity of paraoxonase-1 in hypercholesterolemic rats (2011), Asian J. Biochem., 6, 263-272.
[Valiyaveettil 2010] Valiyaveettil, M.; Alamneh, Y.; Biggemann, L.; Soojhawon, I.; Doctor, B.P.; Nambiar, M.P. Efficient hydrolysis of the chemical warfare nerve agent tabun by recombinant and purified human and rabbit serum paraoxonase 1 (2010), Biochem. Biophys. Res. Commun., 403, 97-102.
[Valiyaveettil 2011a] Valiyaveettil, M.; Alamneh, Y.; Rezk, P.; Biggemann, L.; Perkins, M.W.; Sciuto, A.M.; Doctor, B.P.; Nambiar, M.P. Protective efficacy of catalytic bioscavenger, paraoxonase 1 against sarin and soman exposure in guinea pigs (2011), Biochem. Pharmacol., 81, 800-809.
[Tsai 2010] Tsai, P.C.; Bigley, A.; Li, Y.; Ghanem, E.; Cadieux, C.L.; Kasten, S.A.; Reeves, T.E.; Cerasoli, D.M.; Raushel, F.M. Stereoselective hydrolysis of organophosphate nerve agents by the bacterial phosphotriesterase (2010), Biochemistry, 49, 7978-7987.
[Schofield 2010] Schofield, D.A.; Dinovo, A.A. Generation of a mutagenized organophosphorus hydrolase for the biodegradation of the organophosphate pesticides malathion and demeton-S (2010), J. Appl. Microbiol., 109, 548-557.
[Lu 2010] Lu, H.; Wheeldon, I.; Banta, S. Catalytic biomaterials: Engineering organophosphate hydrolase to form self-assembling enzymatic hydrogels (2010), Protein Eng. Des. Sel., 23, 559-566.
[Trovaslet-Leroy 2011] Trovaslet-Leroy, M.; Musilova, L.; Renault, F.; Brazzolotto, X.; Misik, J.; Novotny, L.; Froment, M.T.; Gillon, E.; Loiodice, M.; Verdier, L.; Masson, P.; Rochu, D.; Jun, D.; Nachon, F. Organophosphate hydrolases as catalytic bioscavengers of organophosphorus nerve agents (2011), Toxicol. Lett., 206, 14-23.
[Jeong 2014] Jeong, Y.S.; Choi, J.M.; Kyeong, H.H.; Choi, J.Y.; Kim, E.J.; Kim, H.S. Rational design of organophosphorus hydrolase with high catalytic efficiency for detoxifying a V-type nerve agent (2014), Biochem. Biophys. Res. Commun., 449, 263-267.
[Bzdrenga 2014] Bzdrenga, J.; Hiblot, J.; Gotthard, G.; Champion, C.; Elias, M.; Chabriere, E. SacPox from the thermoacidophilic crenarchaeon Sulfolobus acidocaldarius is a proficient lactonase (2014), BMC Res. Notes, 7, 333.
[Kallnik 2014] Kallnik, V.; Bunescu, A.; Sayer, C.; Bräsen, C.; Wohlgemuth, R.; Littlechild, J.; Siebers, B. Characterization of a phosphotriesterase-like lactonase from the hyperthermoacidophilic crenarchaeon Vulcanisaeta moutnovskia (2014), J. Biotechnol., 190, 11-17.
[Abulimite 2015] Abulimite, Z.; Mu, X.; Xiao, S.; Liu, M.; Li, Q.; Chen, G. New chemiluminescent substrates of paraoxonase 1 with improved specificity synthesis and properties (2015), Appl. Biochem. Biotechnol., 176, 301-316 .
[Tripathy 2017] Tripathy, R.K.; Aggarwal, G.; Bajaj, P.; Kathuria, D.; Bharatam, P.V.; Pande, A.H. Towards understanding the catalytic mechanism of human paraoxonase 1 experimental and in silico mutagenesis studies (2017), Appl. Biochem. Biotechnol., 182, 1642-1662 .
[Ashani 2016] Ashani, Y.; Leader, H.; Aggarwal, N.; Silman, I.; Worek, F.; Sussman, J.L.; Goldsmith, M. Invitro evaluation of the catalytic activity of paraoxonases and phosphotriesterases predicts the enzyme circulatory levels required for invivo protection against organophosphate intoxications (2016), Chem. Biol. Interact., 259, 252-256 .
[Bizon 2018] Bizon, A.; Milnerowicz, H. The effect of divalent metal chelators and cadmium on serum phosphotriesterase, lactonase and arylesterase activities of paraoxonase 1 (2018), Environ. Toxicol. Pharmacol., 58, 77-83 .
[Zhang 2018b] Zhang, H.; Yang, L.; Ma, Y.Y.; Zhu, C.; Lin, S.; Liao, R.Z. Theoretical studies on catalysis mechanisms of serum paraoxonase 1 and phosphotriesterase diisopropyl fluorophosphatase suggest the alteration of substrate preference from paraoxonase to DFP (2018), Molecules, 23, E1660 .